Matairesinol (cpd07568) in ModelSEED biochemistry

formula C20H22O6, charge 0, mass 358.0; SMILES COc1cc(C[C@H]2COC(=O)[C@@H]2Cc2ccc(O)c(OC)c2)ccc1O; InChIKey MATGKVZWFZHCLI-LSDHHAIUSA-N

Synonyms: (-)-Matairesinol; (-)-matairesinol; (3R,4R)-3,4-bis[(4-hydroxy-3-methoxyphenyl)methyl]oxolan-2-one; (3R,4R)-3,4-bis(4-hydroxy-3-methoxybenzyl)dihydrofuran-2(3H)-one; 3R,4R-Bis((4-hydroxy-3-methoxyphenyl)methyl)dihydro-2(3H)-furanone; Artigenin congener

KEGG C10682; MetaCyc CPD-8912; ChEBI 6698

Formed in:
- NAD + (-)-lactol <=> NADH + H+ + Matairesinol (rxn25066, EC 1.1.1.-)
- 2 NAD + Secoisolariciresinol <=> 2 NADH + 2 H+ + Matairesinol (rxn40024, EC 1.1.1.331)
- 7(8),7'(8')-tetrahydroisojusticidin B => Matairesinol (rxn40991)
- 7(8) 7'(8')-tetrahydrojusticidin B => Matairesinol (rxn43814)
Consumed in:
- S-Adenosyl-L-methionine + Matairesinol <=> S-Adenosyl-homocysteine + H+ + (-)-Arctigenin (rxn44005)
- NADPH + O2 + H+ + Matairesinol => H2O + NADP + (-)-thujaplicatin (rxn45687)
- S-Adenosyl-L-methionine + Matairesinol <=> S-Adenosyl-homocysteine + H+ + (-)-isoarctigenin (rxn45864)
- O2 + Matairesinol + Reduced flavin <=> 2 H2O + H+ + Flavin + ((3R,4R)-4-(2H-1,3-benzodioxol-5-ylmethyl)-3-[(4-hydroxy-3-methoxyphenyl)methyl]oxolan-2-one (rxn45933, EC 1.14.19.72)
- O2 + Matairesinol + reduced [NADPH--hemoprotein reductase] <=> 2 H2O + H+ + ((3R,4R)-4-(2H-1,3-benzodioxol-5-ylmethyl)-3-[(4-hydroxy-3-methoxyphenyl)methyl]oxolan-2-one + oxidized [NADPH--hemoprotein reductase] (rxn52744)